Caption: (A) Mechanism of Action of Cysteamine; (B) Cysteamine’s Metabolism Pathway, Which Leads to the Formation of MT and DMS, Two Volatile Metabolites Responsible for Halitosis and Body Odor;,, (C) Cysteamine Bitartrate Salt, Commercialized as Cystagon 150 mg Hard Capsules; and (D) Cystamine and its Deuterated Derivatives, Reported by Leszczynska et al
Paper: Advances in Pharmacological
Treatments for Cystinosis:
Cysteamine and Its Alternatives. Aitor Carneiro, et al. ACS Pharmacol Transl Sci. 2026 Jan 15;9(2). PMC12910489, F2
Pathway figure: Advances in Pharmacological Treatments for Cystinosis: Cysteamine and Its Alternatives
